N-carbamoyl-beta-alanine
Rattus norvegicus, Comparative Toxicogenomics Database, MeSH C035122

Effects on cell and tissue processes:
- [methylmercuric chloride affects pyrimidine nucleotide metabolic process] which results in increased abundance of N-carbamoyl-beta-alanine, in Feces (PMID 31918252)
